Olfactory receptors-F6
Signalling relations curated in SPIKE. Organism: Homo sapiens.
Mass Import

- Family with members: OR6F1, OR6C3, OR6K2, OR6Y1, OR6C76, OR6N2, OR6K3, OR6C75, OR6C1, OR6C74, OR6Q1, OR6C70, OR6B3, OR6V1, OR6T1, OR6A2, OR6B2, OR6S1, OR6C2, OR6C4, OR6C6, OR6M1, OR6X1, OR6K6, OR6N1, OR6C68, OR6C65, OR6B1, OR6P1